Pathway figure: Iron redox cycling in aerobic iron metabolism
Paper: Redox Cycling in Iron Uptake, Efflux, and Trafficking. Daniel J. Kosman. J Biol Chem. 2010 Aug 27;285(35):26729-26735. PMC2930670, F2
Automatic matches of the figure's words to Homo sapiens gene names (unchecked): HP, TF, FTH1

Caption: Iron redox cycling in aerobic iron metabolism. A, iron uptake and efflux from the intestinal enterocyte. Fe(II) is the substrate for transport, whereas the substrate for input and output from this metabolic pathway is Fe(III). B, Fe(II) is both the input and output substrate from Ft redox cycling; Fe(III) is the metabolic intermediate in this pathway. C, iron uptake at the fungal PM inverts the Ft cycle in that Fe(III) is the input and output substrate with Fe(II) as the intermediate. D, iron cycling in the yeast vacuole (Vac) is a combination of Ft and fungal PM iron cycling. The Fe(II) is the input substrate, and Fe(III) is the output substrate with a Ft-like intravacuolar cycling between Fe(II) and Fe(III). All reductions are 1e−. Reductions associated with transmembrane iron trafficking involve NADPH-dependent reductases mediated by cytochrome heme centers; the reducing equivalents associated with Ft iron mobilization have not been characterized. All oxidations are catalyzed by a ferroxidase center and consume dioxygen. The question marks indicate that ionic iron speciation in the cytoplasm is largely uncharacterized.
